Pathway figure: Genetic Polymorphisms Associated With the Pharmacokinetics, Pharmacodynamics and Adverse Effects of Olanzapine, Aripiprazole and Risperidone
Paper: Genetic Polymorphisms Associated With the Pharmacokinetics, Pharmacodynamics and Adverse Effects of Olanzapine, Aripiprazole and Risperidone. Paula Soria-Chacartegui, et al. Front Pharmacol. 2021;12:711940. PMC8316766, F1
Candidate Homo sapiens genes, from OCR of the figure and alias matching: UGT2B10, UGT1A4, ABCB1, CYP1A2, CYP2C8, CYP2D6

Caption: The metabolic pathways of olanzapine. UGT1A4: Uridine 5′-diphospho-glucuronosyltransferase Family 1 Subfamily A Member 4; UGT2B10: Uridine 5′ diphospho-glucuronosyltransferase Family 2 Subfamily B Member 10; FMO3: flavin monooxigenase 3; ABCB1: ATP-binding cassette sub-family B member 1; CYP1A2: cytochrome P450 Family 1 Subfamily A Member 2; CYP2C8: cytochrome P450 Family 2 Subfamily C Member 8; CYP2D6: cytochrome P450 Family 2 Subfamily D Member 6 (Figure inspired by PharmGKB olanzapine pharmacokinetic pathway).
